Reaction: (11R)-Methyl carlactonoate + 2-Oxoglutarate + Oxygen <=> (11R)-Hydroxymethyl carlactonoate + Succinate + CO2
KEGG reaction R13562

[Equation]
(11R)-Methyl carlactonoate + 2-Oxoglutarate + Oxygen <=> (11R)-Hydroxymethyl carlactonoate + Succinate + CO2

[Compounds]
Oxygen (C00007, O2)
CO2 (C00011, CO2)
2-Oxoglutarate (C00026, C5H6O5)
Succinate (C00042, C4H6O4)
(11R)-Methyl carlactonoate (C23077, C20H26O5)
(11R)-Hydroxymethyl carlactonoate (C23078, C20H26O6)

[Substrate-product pairs]
(11R)-Methyl carlactonoate / (11R)-Hydroxymethyl carlactonoate (RC03603)

[Pathways]
Carotenoid biosynthesis (map00906)
Biosynthesis of secondary metabolites (map01110)

[Enzymes]
(EC 1.14.11.-)

[Orthologs]
methylcarlactonoate oxidoreductase (LBO1, K28536): Arabidopsis LBO1

[Comment]
methylcarlactonoate oxidoreductase

[References]
Brewer PB et al. LATERAL BRANCHING OXIDOREDUCTASE acts in the final stages of strigolactone  biosynthesis in Arabidopsis. Proc Natl Acad Sci U S A 113:6301-6 (2016) PMID:27194725
